Reaction: all-trans-beta-carotene (MNXM1108250) + 4 a reduced ferredoxin [iron-sulfur] cluster (MNXM169) + 4 H(+) (MNXM1) + 2 O2 (MNXM735438) = all-trans-zeaxanthin (MNXM1364630) + 4 an oxidized ferredoxin [iron-sulfur] cluster (MNXM178) + 2 H2O (WATER)
Mass and charge balanced.

The same reaction in each source database:
- KEGG: beta-Carotene + 4 Reduced ferredoxin + 2 H+ + 2 Oxygen <=> Zeaxanthin + 4 Oxidized ferredoxin + 2 H2O
- MetaCyc: beta-carotene + 4 a reduced ferredoxin [iron-sulfur] cluster + 4 H+ + 2 dioxygen => zeaxanthin + 4 an oxidized ferredoxin [iron-sulfur] cluster + 2 H2O

Names: beta-carotene,reduced ferredoxin [iron-sulfur] cluster:oxygen 3-oxidoreductase; beta-carotene 3-hydroxylase
EC numbers: 1.14.15.24 (beta-carotene 3-hydroxylase)
Source identifiers: KEGG R09747, MetaCyc RXN1F-152
MetaNetX MNXR113157
